# KIF3A
Organism: Homo sapiens

Complexes listed under this subunit:
- Pkd2-Fpc-Kif3a complex: PKHD1, PKD2, PKD2L1, KIF3A [Compleat; PMID 17283055]
- KIF3 complex variant AC: KIF3C, KIF3A [ComplexPortal; PMID 14755292, 23750925]
- KIF3 complex variant AB: KIF3B, KIF3A [ComplexPortal; PMID 14755292, 23750925]
- KIF3 complex variant AC-KAP3: KIF3C, KIFAP3, KIF3A [ComplexPortal; PMID 14755292, 23750925]
- kinesin II complex: KIF3B, KIFAP3, KIF3A [Compleat, ComplexPortal, hu.MAP; PMID 16298999, 14755292, 23750925]